Curated chemical-gene interactions, Comparative Toxicogenomics Database
Organism: organism not stated

Interactions in context:
- [the compound co-treated with NGF protein] results in increased expression of ARF5 mRNA (PMID 14654561)
- [the compound co-treated with NGF protein] results in increased expression of ATP5F1B mRNA (PMID 14654561)
- [the compound co-treated with NGF protein] results in increased expression of ATP5MC1 mRNA (PMID 14654561)
- [the compound co-treated with NGF protein] results in increased expression of ATP5PD mRNA (PMID 14654561)
- [the compound co-treated with NGF protein] results in increased expression of CHGA mRNA (PMID 14654561)
- [the compound co-treated with NGF protein] results in increased expression of COX8B mRNA (PMID 14654561)
- [the compound co-treated with NGF protein] results in increased expression of CSNK1D mRNA (PMID 14654561)
- [the compound co-treated with NGF protein] results in increased expression of EGR1 mRNA (PMID 14654561)
- [the compound co-treated with NGF protein] results in increased expression of ID1 mRNA (PMID 14654561)
- [the compound co-treated with NGF protein] results in increased expression of ID2 mRNA (PMID 14654561)
- [the compound co-treated with NGF protein] results in increased expression of ID3 mRNA (PMID 14654561)
- [the compound co-treated with NGF protein] results in increased expression of MGST1 mRNA (PMID 14654561)
- [the compound co-treated with NGF protein] results in increased expression of PSMB6 mRNA (PMID 14654561)
- [the compound co-treated with NGF protein] results in increased expression of PTMA mRNA (PMID 14654561)
- [the compound co-treated with NGF protein] results in increased expression of PTPRN mRNA (PMID 14654561)
- [the compound co-treated with NGF protein] results in increased expression of RPS19 mRNA (PMID 14654561)
- [the compound co-treated with NGF protein] results in increased expression of RPS3A mRNA (PMID 14654561)
- [the compound co-treated with NGF protein] results in increased expression of VGF mRNA (PMID 14654561)
- [the compound co-treated with NGF protein] results in increased expression of YWHAZ mRNA (PMID 14654561)

Effects on cell and tissue processes:
- the compound results in decreased response to oxidative stress (PMID 17396066)

Compound: Acetylcarnitine (MeSH D000108)
